procollagen hydroxylation and glycosylation (MetaCyc pathway; reactions matched in BKMS-react)

- procollagen-proline 3-dioxygenase (EC 1.14.11.7) [Homo sapiens P3H1, P3H2, P3H3; Mus musculus P3h1, P3h2, P3h3]: procollagen L-proline + 2-oxoglutarate + O2 = procollagen trans-3-hydroxy-L-proline + succinate + CO2
   note: natural substrates, protein
   ids: KEGG R03218; MetaCyc PROCOLLAGEN-PROLINE-3-DIOXYGENASE-RXN; BRENDA BR40448,BS288661
- procollagen-lysine 5-dioxygenase (EC 1.14.11.4) [Homo sapiens PLOD1, PLOD2, PLOD3; Mus musculus Plod1, Plod2, Plod3]: procollagen L-lysine + 2-oxoglutarate + O2 = procollagen 5-hydroxy-L-lysine + succinate + CO2
   note: natural substrates, protein
   ids: MetaCyc PROCOLLAGEN-LYSINE-5-DIOXYGENASE-RXN; BRENDA BS375252,BS424866
- procollagen-proline 4-dioxygenase (EC 1.14.11.2) [Homo sapiens P4HA1, P4HA2, P4HA3; Mus musculus P4ha1, P4ha2, P4ha3; Arabidopsis thaliana P4H10, P4H11, P4H12, P4H13, P4H1, P4H2, P4H3, P4H4, P4H5, P4H6, P4H7, P4H8]: [procollagen]-L-proline + 2-oxoglutarate + dioxygen = [procollagen] trans 4-hyroxy-L-proline + succinate + CO2
   note: natural substrates, protein
   ids: MetaCyc 1.14.11.2-RXN
- procollagen galactosyltransferase (EC 2.4.1.50) [Homo sapiens COLGALT1, COLGALT2, PLOD3; Mus musculus Colgalt1, Colgalt2, Plod3]: UDP-alpha-D-galactose + [procollagen]-(5R)-5-hydroxy-L-lysine = [procollagen]-(5R)-5-O-(beta-D-galactosyloxy)-L-lysine + H+ + UDP
   note: natural substrates, protein
   ids: MetaCyc PROCOLLAGEN-GALACTOSYLTRANSFERASE-RXN
- procollagen glucosyltransferase (EC 2.4.1.66) [Homo sapiens PLOD3; Mus musculus Plod3]: UDP-alpha-D-glucose + [procollagen]-(5R)-5-O-(beta-D-galactosyloxy)-L-lysine = [procollagen]-(5R)-5-O-[alpha-D-glucosyl-(1rarr2)-beta-D-galactosyl]-5-hydroxy-L-lysine + UDP + H+
   note: natural substrates, protein
   ids: MetaCyc PROCOLLAGEN-GLUCOSYLTRANSFERASE-RXN
- protein-glucosylgalactosylhydroxylysine glucosidase (EC 3.2.1.107) [Homo sapiens PGGHG; Mus musculus Pgghg]: [procollagen]-(5R)-5-O-[alpha-D-glucosyl-(1rarr2)-beta-D-galactosyl]-5-hydroxy-L-lysine + H2O = [procollagen]-(5R)-5-O-(beta-D-galactosyloxy)-L-lysine + D-glucopyranose
   note: natural substrates, protein
   ids: MetaCyc 3.2.1.107-RXN
Gene names in square brackets are Swiss-Prot proteins with that EC number.